Phosphoribosylformylglycinamidine synthase subunit PurL (gene PURL, UniProt Q4L578, HMDBP13466); also called FGAM synthase, Formylglycinamide ribonucleotide amidotransferase subunit II, Glutamine amidotransferase PurL, Phosphoribosylformylglycinamidine synthase subunit II, FGAR amidotransferase II, FGAR-AT II

Organism: Staphylococcus haemolyticus JCSC1435
EC: 6.3.5.3
Specific function: Part of the phosphoribosylformylglycinamidine synthase complex involved in the purines biosynthetic pathway. Catalyzes the ATP-dependent conversion of formylglycinamide ribonucleotide (FGAR) and glutamine to yield formylglycinamidine ribonucleotide (FGAM) and glutamate. The FGAM synthase complex is composed of three subunits. PurQ produces an ammonia molecule by converting glutamine to glutamate. PurL transfers the ammonia molecule to FGAR to form FGAM in an ATP-dependent manner. PurS interacts with PurQ and PurL and is thought to assist in the transfer of the ammonia molecule from PurQ to PurL.
Domains: AIRS (PF00586), AIRS_C (PF02769), FGAR-AT_linker (PF18072)

Associated metabolites
Acetamidine

Pathways
Biosynthesis of secondary metabolites (map01110); IMP biosynthesis via de novo pathway; Purine metabolism (map00230)

Gene Ontology
Biological process: 'de novo' IMP biosynthetic process
Cellular component: cytoplasm
Molecular function: magnesium ion binding; ATP binding; phosphoribosylformylglycinamidine synthase activity

References
PMID 16237012